A drug

[Properties]
* Formula: C21H30O4
* Exact mass: 346.2144
* Mol weight: 346.46

[Efficacy]
* Anti-inflammatory, Antirheumatic

The drug described above: Cortodoxone (USAN)
KEGG drug D03595

[Comment]
* Same as: C05488

[Cross-references]
* CAS: 152-58-9
* PubChem: 17397707
* LigandBox: D03595
* NIKKAJI: J5.867J
